type II thyroxine 5'-deiodinase
KEGG ortholog K17904
Symbol: DIO2
EC: 1.21.99.4

[Pathways]
  Hormone signaling (map04081)
  map04900 (map04900)
  Thyroid hormone signaling pathway (map04919)

[Functional classification]
  Enzymes > 1. Oxidoreductases > 1.21  Catalysing the reaction X-H + Y-H = X-Y > 1.21.99  With unknown physiological acceptors > 1.21.99.4  thyroxine 5'-deiodinase

[Genes in model organisms]
  Homo sapiens (human): DIO2
  Mus musculus (house mouse): Dio2
  Rattus norvegicus (rat): Dio2
  Danio rerio (zebrafish): dio2

[Cross-references]
  GO: 0004800

[References]
  Kohrle J. The deiodinase family: selenoenzymes regulating thyroid hormone availability and action. Cell Mol Life Sci 57:1853-63 (2000) doi:10.1007/PL00000667
